A mathematical model (Strongylocentrotus purpuratus)

415. P_UbiqHnf6_Hill_Kinetic: PRE_P_UbiqHnf6 [cell] => mRNA_P_UbiqHnf6 [cell]
   rate = P_UbiqHnf6_S1 * P_UbiqHnf6_HillK * time^P_UbiqHnf6_HillH / (P_UbiqHnf6_theta1^P_UbiqHnf6_HillH + time^P_UbiqHnf6_HillH) + P_UbiqHnf6_S2 * P_UbiqHnf6_HillK * (1 - time^P_UbiqHnf6_HillH / (P_UbiqHnf6_theta2^P_UbiqHnf6_HillH + time^P_UbiqHnf6_HillH))
   with P_UbiqHnf6_theta1 = 1, P_UbiqHnf6_theta2 = 23, P_UbiqHnf6_HillH = 8, P_UbiqHnf6_HillK = 10
416. P_UbiqSoxC_Hill_Kinetic: PRE_P_UbiqSoxC [cell] => mRNA_P_UbiqSoxC [cell]
   rate = P_UbiqSoxC_S1 * P_UbiqSoxC_HillK * time^P_UbiqSoxC_HillH / (P_UbiqSoxC_theta1^P_UbiqSoxC_HillH + time^P_UbiqSoxC_HillH) + P_UbiqSoxC_S2 * P_UbiqSoxC_HillK * (1 - time^P_UbiqSoxC_HillH / (P_UbiqSoxC_theta2^P_UbiqSoxC_HillH + time^P_UbiqSoxC_HillH))
   with P_UbiqSoxC_theta1 = 1, P_UbiqSoxC_theta2 = 17, P_UbiqSoxC_HillK = 10, P_UbiqSoxC_HillH = 8
417. P_UbiqTel_Hill_Kinetic: PRE_P_UbiqTel [cell] => mRNA_P_UbiqTel [cell]
   rate = P_UbiqTel_S1 * P_UbiqTel_HillK * time^P_UbiqTel_HillH / (P_UbiqTel_theta1^P_UbiqTel_HillH + time^P_UbiqTel_HillH) + P_UbiqTel_S2 * P_UbiqTel_HillK * (1 - time^P_UbiqTel_HillH / (P_UbiqTel_theta2^P_UbiqTel_HillH + time^P_UbiqTel_HillH))
   with P_UbiqTel_HillK = 10, P_UbiqTel_HillH = 8, P_UbiqTel_theta2 = 29, P_UbiqTel_theta1 = 1
418. P_cB_Hill_Kinetic: PRE_P_cB [cell] => mRNA_P_cB [cell]
   rate = P_cB_S1 * P_cB_HillK * time^P_cB_HillH / (P_cB_theta1^P_cB_HillH + time^P_cB_HillH) + P_cB_S2 * P_cB_HillK * (1 - time^P_cB_HillH / (P_cB_theta2^P_cB_HillH + time^P_cB_HillH))
   with P_cB_theta1 = 1, P_cB_theta2 = 14, P_cB_HillH = 8, P_cB_HillK = 10
419. mRNA_E_Alx1_degradation: mRNA_E_Alx1 [cell] => none [Compartment.outside]
   modifier: none [Compartment.outside]
   rate = P_mRNA_deg * mRNA_E_Alx1
   with P_mRNA_deg = 0.119
420. mRNA_E_Alx1_translation: none [Compartment.outside] => PROTEIN_E_Alx1 [cell]
   modifier: mRNA_E_Alx1 [cell] (raises the rate)
   rate = P_k_translation * mRNA_E_Alx1
   with P_k_translation = 2
421. mRNA_E_Apobec_degradation: mRNA_E_Apobec [cell] => none [Compartment.outside]
   modifier: none [Compartment.outside]
   rate = P_mRNA_deg * mRNA_E_Apobec
   with P_mRNA_deg = 0.119
422. mRNA_E_Apobec_translation: none [Compartment.outside] => PROTEIN_E_Apobec [cell]
   modifier: mRNA_E_Apobec [cell] (raises the rate)
   rate = P_k_translation * mRNA_E_Apobec
   with P_k_translation = 2
423. mRNA_E_Blimp1_degradation: mRNA_E_Blimp1 [cell] => none [Compartment.outside]
   modifier: none [Compartment.outside]
   rate = P_mRNA_deg * mRNA_E_Blimp1
   with P_mRNA_deg = 0.119
424. mRNA_E_Blimp1_translation: none [Compartment.outside] => PROTEIN_E_Blimp1 [cell]
   modifier: mRNA_E_Blimp1 [cell] (raises the rate)
   rate = P_k_translation * mRNA_E_Blimp1
   with P_k_translation = 2
425. mRNA_E_Bra_degradation: mRNA_E_Bra [cell] => none [Compartment.outside]
   modifier: none [Compartment.outside]
   rate = P_mRNA_deg * mRNA_E_Bra
   with P_mRNA_deg = 0.119
426. mRNA_E_Bra_translation: none [Compartment.outside] => PROTEIN_E_Bra [cell]
   modifier: mRNA_E_Bra [cell] (raises the rate)
   rate = P_k_translation * mRNA_E_Bra
   with P_k_translation = 2
427. mRNA_E_Brn_degradation: mRNA_E_Brn [cell] => none [Compartment.outside]
   modifier: none [Compartment.outside]
   rate = P_mRNA_deg * mRNA_E_Brn
   with P_mRNA_deg = 0.119
428. mRNA_E_Brn_translation: none [Compartment.outside] => PROTEIN_E_Brn [cell]
   modifier: mRNA_E_Brn [cell] (raises the rate)
   rate = P_k_translation * mRNA_E_Brn
   with P_k_translation = 2
429. mRNA_E_CAPK_degradation: mRNA_E_CAPK [cell] => none [Compartment.outside]
   modifier: none [Compartment.outside]
   rate = P_mRNA_deg * mRNA_E_CAPK
   with P_mRNA_deg = 0.119
430. mRNA_E_CAPK_translation: none [Compartment.outside] => PROTEIN_E_CAPK [cell]
   modifier: mRNA_E_CAPK [cell] (raises the rate)
   rate = P_k_translation * mRNA_E_CAPK
   with P_k_translation = 2
431. mRNA_E_CyP_degradation: mRNA_E_CyP [cell] => none [Compartment.outside]
   modifier: none [Compartment.outside]
   rate = P_mRNA_deg * mRNA_E_CyP
   with P_mRNA_deg = 0.119
432. mRNA_E_CyP_translation: none [Compartment.outside] => PROTEIN_E_CyP [cell]
   modifier: mRNA_E_CyP [cell] (raises the rate)
   rate = P_k_translation * mRNA_E_CyP
   with P_k_translation = 2
433. mRNA_E_Delta_degradation: mRNA_E_Delta [cell] => none [Compartment.outside]
   modifier: none [Compartment.outside]
   rate = P_mRNA_deg * mRNA_E_Delta
   with P_mRNA_deg = 0.119
434. mRNA_E_Delta_translation: none [Compartment.outside] => PROTEIN_E_Delta [cell]
   modifier: mRNA_E_Delta [cell] (raises the rate)
   rate = P_k_translation * mRNA_E_Delta
   with P_k_translation = 2
435. mRNA_E_Dpt_degradation: mRNA_E_Dpt [cell] => none [Compartment.outside]
   modifier: none [Compartment.outside]
   rate = P_mRNA_deg * mRNA_E_Dpt
   with P_mRNA_deg = 0.119
436. mRNA_E_Dpt_translation: none [Compartment.outside] => PROTEIN_E_Dpt [cell]
   modifier: mRNA_E_Dpt [cell] (raises the rate)
   rate = P_k_translation * mRNA_E_Dpt
   with P_k_translation = 2
437. mRNA_E_Dri_degradation: mRNA_E_Dri [cell] => none [Compartment.outside]
   modifier: none [Compartment.outside]
   rate = P_mRNA_deg * mRNA_E_Dri
   with P_mRNA_deg = 0.119
438. mRNA_E_Dri_translation: none [Compartment.outside] => PROTEIN_E_Dri [cell]
   modifier: mRNA_E_Dri [cell] (raises the rate)
   rate = P_k_translation * mRNA_E_Dri
   with P_k_translation = 2
439. mRNA_E_ES_degradation: mRNA_E_ES [cell] => none [Compartment.outside]
   modifier: none [Compartment.outside]
   rate = P_mRNA_deg * mRNA_E_ES
   with P_mRNA_deg = 0.119
440. mRNA_E_ES_translation: none [Compartment.outside] => PROTEIN_E_ES [cell]
   modifier: mRNA_E_ES [cell] (raises the rate)
   rate = P_k_translation * mRNA_E_ES
   with P_k_translation = 2
441. mRNA_E_Endo16_degradation: mRNA_E_Endo16 [cell] => none [Compartment.outside]
   modifier: none [Compartment.outside]
   rate = P_mRNA_deg * mRNA_E_Endo16
   with P_mRNA_deg = 0.119
442. mRNA_E_Endo16_translation: none [Compartment.outside] => PROTEIN_E_Endo16 [cell]
   modifier: mRNA_E_Endo16 [cell] (raises the rate)
   rate = P_k_translation * mRNA_E_Endo16
   with P_k_translation = 2
443. mRNA_E_Erg_degradation: mRNA_E_Erg [cell] => none [Compartment.outside]
   modifier: none [Compartment.outside]
   rate = P_mRNA_deg * mRNA_E_Erg
   with P_mRNA_deg = 0.119
444. mRNA_E_Erg_translation: none [Compartment.outside] => PROTEIN_E_Erg [cell]
   modifier: mRNA_E_Erg [cell] (raises the rate)
   rate = P_k_translation * mRNA_E_Erg
   with P_k_translation = 2
445. mRNA_E_Ets1_degradation: mRNA_E_Ets1 [cell] => none [Compartment.outside]
   modifier: none [Compartment.outside]
   rate = P_mRNA_deg * mRNA_E_Ets1
   with P_mRNA_deg = 0.119
446. mRNA_E_Ets1_translation: none [Compartment.outside] => PROTEIN_E_Ets1 [cell]
   modifier: mRNA_E_Ets1 [cell] (raises the rate)
   rate = P_k_translation * mRNA_E_Ets1
   with P_k_translation = 2
447. mRNA_E_Eve_degradation: mRNA_E_Eve [cell] => none [Compartment.outside]
   modifier: none [Compartment.outside]
   rate = P_mRNA_deg * mRNA_E_Eve
   with P_mRNA_deg = 0.119
448. mRNA_E_Eve_translation: none [Compartment.outside] => PROTEIN_E_Eve [cell]
   modifier: mRNA_E_Eve [cell] (raises the rate)
   rate = P_k_translation * mRNA_E_Eve
   with P_k_translation = 2
449. mRNA_E_Ficolin_degradation: mRNA_E_Ficolin [cell] => none [Compartment.outside]
   modifier: none [Compartment.outside]
   rate = P_mRNA_deg * mRNA_E_Ficolin
   with P_mRNA_deg = 0.119
450. mRNA_E_Ficolin_translation: none [Compartment.outside] => PROTEIN_E_Ficolin [cell]
   modifier: mRNA_E_Ficolin [cell] (raises the rate)
   rate = P_k_translation * mRNA_E_Ficolin
   with P_k_translation = 2
451. mRNA_E_FoxA_degradation: mRNA_E_FoxA [cell] => none [Compartment.outside]
   modifier: none [Compartment.outside]
   rate = P_mRNA_deg * mRNA_E_FoxA
   with P_mRNA_deg = 0.119
452. mRNA_E_FoxA_translation: none [Compartment.outside] => PROTEIN_E_FoxA [cell]
   modifier: mRNA_E_FoxA [cell] (raises the rate)
   rate = P_k_translation * mRNA_E_FoxA
   with P_k_translation = 2
453. mRNA_E_FoxB_degradation: mRNA_E_FoxB [cell] => none [Compartment.outside]
   modifier: none [Compartment.outside]
   rate = P_mRNA_deg * mRNA_E_FoxB
   with P_mRNA_deg = 0.119
454. mRNA_E_FoxB_translation: none [Compartment.outside] => PROTEIN_E_FoxB [cell]
   modifier: mRNA_E_FoxB [cell] (raises the rate)
   rate = P_k_translation * mRNA_E_FoxB
   with P_k_translation = 2
455. mRNA_E_FoxN23_degradation: mRNA_E_FoxN23 [cell] => none [Compartment.outside]
   modifier: none [Compartment.outside]
   rate = P_mRNA_deg * mRNA_E_FoxN23
   with P_mRNA_deg = 0.119
456. mRNA_E_FoxN23_translation: none [Compartment.outside] => PROTEIN_E_FoxN23 [cell]
   modifier: mRNA_E_FoxN23 [cell] (raises the rate)
   rate = P_k_translation * mRNA_E_FoxN23
   with P_k_translation = 2
457. mRNA_E_FoxO_degradation: mRNA_E_FoxO [cell] => none [Compartment.outside]
   modifier: none [Compartment.outside]
   rate = P_mRNA_deg * mRNA_E_FoxO
   with P_mRNA_deg = 0.119
458. mRNA_E_FoxO_translation: none [Compartment.outside] => PROTEIN_E_FoxO [cell]
   modifier: mRNA_E_FoxO [cell] (raises the rate)
   rate = P_k_translation * mRNA_E_FoxO
   with P_k_translation = 2
459. mRNA_E_FvMo_degradation: mRNA_E_FvMo [cell] => none [Compartment.outside]
   modifier: none [Compartment.outside]
   rate = P_mRNA_deg * mRNA_E_FvMo
   with P_mRNA_deg = 0.119
460. mRNA_E_FvMo_translation: none [Compartment.outside] => PROTEIN_E_FvMo [cell]
   modifier: mRNA_E_FvMo [cell] (raises the rate)
   rate = P_k_translation * mRNA_E_FvMo
   with P_k_translation = 2
461. mRNA_E_GataC_degradation: mRNA_E_GataC [cell] => none [Compartment.outside]
   modifier: none [Compartment.outside]
   rate = P_mRNA_deg * mRNA_E_GataC
   with P_mRNA_deg = 0.119
462. mRNA_E_GataC_translation: none [Compartment.outside] => PROTEIN_E_GataC [cell]
   modifier: mRNA_E_GataC [cell] (raises the rate)
   rate = P_k_translation * mRNA_E_GataC
   with P_k_translation = 2
463. mRNA_E_GataE_degradation: mRNA_E_GataE [cell] => none [Compartment.outside]
   modifier: none [Compartment.outside]
   rate = P_mRNA_deg * mRNA_E_GataE
   with P_mRNA_deg = 0.119
464. mRNA_E_GataE_translation: none [Compartment.outside] => PROTEIN_E_GataE [cell]
   modifier: mRNA_E_GataE [cell] (raises the rate)
   rate = P_k_translation * mRNA_E_GataE
   with P_k_translation = 2
465. mRNA_E_Gcad_degradation: mRNA_E_Gcad [cell] => none [Compartment.outside]
   modifier: none [Compartment.outside]
   rate = P_mRNA_deg * mRNA_E_Gcad
   with P_mRNA_deg = 0.119
466. mRNA_E_Gcad_translation: none [Compartment.outside] => PROTEIN_E_Gcad [cell]
   modifier: mRNA_E_Gcad [cell] (raises the rate)
   rate = P_k_translation * mRNA_E_Gcad
   with P_k_translation = 2
467. mRNA_E_Gcm_degradation: mRNA_E_Gcm [cell] => none [Compartment.outside]
   modifier: none [Compartment.outside]
   rate = P_mRNA_deg * mRNA_E_Gcm
   with P_mRNA_deg = 0.119
468. mRNA_E_Gcm_translation: none [Compartment.outside] => PROTEIN_E_Gcm [cell]
   modifier: mRNA_E_Gcm [cell] (raises the rate)
   rate = P_k_translation * mRNA_E_Gcm
   with P_k_translation = 2
469. mRNA_E_Gelsolin_degradation: mRNA_E_Gelsolin [cell] => none [Compartment.outside]
   modifier: none [Compartment.outside]
   rate = P_mRNA_deg * mRNA_E_Gelsolin
   with P_mRNA_deg = 0.119
470. mRNA_E_Gelsolin_translation: none [Compartment.outside] => PROTEIN_E_Gelsolin [cell]
   modifier: mRNA_E_Gelsolin [cell] (raises the rate)
   rate = P_k_translation * mRNA_E_Gelsolin
   with P_k_translation = 2
471. mRNA_E_HesC_degradation: mRNA_E_HesC [cell] => none [Compartment.outside]
   modifier: none [Compartment.outside]
   rate = P_mRNA_deg * mRNA_E_HesC
   with P_mRNA_deg = 0.119
472. mRNA_E_HesC_translation: none [Compartment.outside] => PROTEIN_E_HesC [cell]
   modifier: mRNA_E_HesC [cell] (raises the rate)
   rate = P_k_translation * mRNA_E_HesC
   with P_k_translation = 2
473. mRNA_E_Hex_degradation: mRNA_E_Hex [cell] => none [Compartment.outside]
   modifier: none [Compartment.outside]
   rate = P_mRNA_deg * mRNA_E_Hex
   with P_mRNA_deg = 0.119
474. mRNA_E_Hex_translation: none [Compartment.outside] => PROTEIN_E_Hex [cell]
   modifier: mRNA_E_Hex [cell] (raises the rate)
   rate = P_k_translation * mRNA_E_Hex
   with P_k_translation = 2
475. mRNA_E_Hnf6_degradation: mRNA_E_Hnf6 [cell] => none [Compartment.outside]
   modifier: none [Compartment.outside]
   rate = P_mRNA_deg * mRNA_E_Hnf6
   with P_mRNA_deg = 0.119
476. mRNA_E_Hnf6_translation: none [Compartment.outside] => PROTEIN_E_Hnf6 [cell]
   modifier: mRNA_E_Hnf6 [cell] (raises the rate)
   rate = P_k_translation * mRNA_E_Hnf6
   with P_k_translation = 2
477. mRNA_E_Hox_degradation: mRNA_E_Hox [cell] => none [Compartment.outside]
   modifier: none [Compartment.outside]
   rate = P_mRNA_deg * mRNA_E_Hox
   with P_mRNA_deg = 0.119
478. mRNA_E_Hox_translation: none [Compartment.outside] => PROTEIN_E_Hox [cell]
   modifier: mRNA_E_Hox [cell] (raises the rate)
   rate = P_k_translation * mRNA_E_Hox
   with P_k_translation = 2
479. mRNA_E_Kakapo_degradation: mRNA_E_Kakapo [cell] => none [Compartment.outside]
   modifier: none [Compartment.outside]
   rate = P_mRNA_deg * mRNA_E_Kakapo
   with P_mRNA_deg = 0.119
480. mRNA_E_Kakapo_translation: none [Compartment.outside] => PROTEIN_E_Kakapo [cell]
   modifier: mRNA_E_Kakapo [cell] (raises the rate)
   rate = P_k_translation * mRNA_E_Kakapo
   with P_k_translation = 2
481. mRNA_E_Lim_degradation: mRNA_E_Lim [cell] => none [Compartment.outside]
   modifier: none [Compartment.outside]
   rate = P_mRNA_deg * mRNA_E_Lim
   with P_mRNA_deg = 0.119
482. mRNA_E_Lim_translation: none [Compartment.outside] => PROTEIN_E_Lim [cell]
   modifier: mRNA_E_Lim [cell] (raises the rate)
   rate = P_k_translation * mRNA_E_Lim
   with P_k_translation = 2
483. mRNA_E_Msp130_degradation: mRNA_E_Msp130 [cell] => none [Compartment.outside]
   modifier: none [Compartment.outside]
   rate = P_mRNA_deg * mRNA_E_Msp130
   with P_mRNA_deg = 0.119
484. mRNA_E_Msp130_translation: none [Compartment.outside] => PROTEIN_E_Msp130 [cell]
   modifier: mRNA_E_Msp130 [cell] (raises the rate)
   rate = P_k_translation * mRNA_E_Msp130
   with P_k_translation = 2
485. mRNA_E_MspL_degradation: mRNA_E_MspL [cell] => none [Compartment.outside]
   modifier: none [Compartment.outside]
   rate = P_mRNA_deg * mRNA_E_MspL
   with P_mRNA_deg = 0.119
486. mRNA_E_MspL_translation: none [Compartment.outside] => PROTEIN_E_MspL [cell]
   modifier: mRNA_E_MspL [cell] (raises the rate)
   rate = P_k_translation * mRNA_E_MspL
   with P_k_translation = 2
487. mRNA_E_Not_degradation: mRNA_E_Not [cell] => none [Compartment.outside]
   modifier: none [Compartment.outside]
   rate = P_mRNA_deg * mRNA_E_Not
   with P_mRNA_deg = 0.119
488. mRNA_E_Not_translation: none [Compartment.outside] => PROTEIN_E_Not [cell]
   modifier: mRNA_E_Not [cell] (raises the rate)
   rate = P_k_translation * mRNA_E_Not
   with P_k_translation = 2
489. mRNA_E_Notch_degradation: mRNA_E_Notch [cell] => none [Compartment.outside]
   modifier: none [Compartment.outside]
   rate = P_mRNA_deg * mRNA_E_Notch
   with P_mRNA_deg = 0.119
490. mRNA_E_Notch_translation: none [Compartment.outside] => PROTEIN_E_Notch [cell]
   modifier: mRNA_E_Notch [cell] (raises the rate)
   rate = P_k_translation * mRNA_E_Notch
   with P_k_translation = 2
491. mRNA_E_Nrl_degradation: mRNA_E_Nrl [cell] => none [Compartment.outside]
   modifier: none [Compartment.outside]
   rate = P_mRNA_deg * mRNA_E_Nrl
   with P_mRNA_deg = 0.119
492. mRNA_E_Nrl_translation: none [Compartment.outside] => PROTEIN_E_Nrl [cell]
   modifier: mRNA_E_Nrl [cell] (raises the rate)
   rate = P_k_translation * mRNA_E_Nrl
   with P_k_translation = 2
493. mRNA_E_OrCt_degradation: mRNA_E_OrCt [cell] => none [Compartment.outside]
   modifier: none [Compartment.outside]
   rate = P_mRNA_deg * mRNA_E_OrCt
   with P_mRNA_deg = 0.119
494. mRNA_E_OrCt_translation: none [Compartment.outside] => PROTEIN_E_OrCt [cell]
   modifier: mRNA_E_OrCt [cell] (raises the rate)
   rate = P_k_translation * mRNA_E_OrCt
   with P_k_translation = 2
495. mRNA_E_Otx_degradation: mRNA_E_Otx [cell] => none [Compartment.outside]
   modifier: none [Compartment.outside]
   rate = P_mRNA_deg * mRNA_E_Otx
   with P_mRNA_deg = 0.119
496. mRNA_E_Otx_translation: none [Compartment.outside] => PROTEIN_E_Otx [cell]
   modifier: mRNA_E_Otx [cell] (raises the rate)
   rate = P_k_translation * mRNA_E_Otx
   with P_k_translation = 2
497. mRNA_E_Pks_degradation: mRNA_E_Pks [cell] => none [Compartment.outside]
   modifier: none [Compartment.outside]
   rate = P_mRNA_deg * mRNA_E_Pks
   with P_mRNA_deg = 0.119
498. mRNA_E_Pks_translation: none [Compartment.outside] => PROTEIN_E_Pks [cell]
   modifier: mRNA_E_Pks [cell] (raises the rate)
   rate = P_k_translation * mRNA_E_Pks
   with P_k_translation = 2
499. mRNA_E_Pmar1_degradation: mRNA_E_Pmar1 [cell] => none [Compartment.outside]
   modifier: none [Compartment.outside]
   rate = P_mRNA_deg * mRNA_E_Pmar1
   with P_mRNA_deg = 0.119
500. mRNA_E_Pmar1_translation: none [Compartment.outside] => PROTEIN_E_Pmar1 [cell]
   modifier: mRNA_E_Pmar1 [cell] (raises the rate)
   rate = P_k_translation * mRNA_E_Pmar1
   with P_k_translation = 2
501. mRNA_E_Sm27_degradation: mRNA_E_Sm27 [cell] => none [Compartment.outside]
   modifier: none [Compartment.outside]
   rate = P_mRNA_deg * mRNA_E_Sm27
   with P_mRNA_deg = 0.119
502. mRNA_E_Sm27_translation: none [Compartment.outside] => PROTEIN_E_Sm27 [cell]
   modifier: mRNA_E_Sm27 [cell] (raises the rate)
   rate = P_k_translation * mRNA_E_Sm27
   with P_k_translation = 2
503. mRNA_E_Sm30_degradation: mRNA_E_Sm30 [cell] => none [Compartment.outside]
   modifier: none [Compartment.outside]
   rate = P_mRNA_deg * mRNA_E_Sm30
   with P_mRNA_deg = 0.119
504. mRNA_E_Sm30_translation: none [Compartment.outside] => PROTEIN_E_Sm30 [cell]
   modifier: mRNA_E_Sm30 [cell] (raises the rate)
   rate = P_k_translation * mRNA_E_Sm30
   with P_k_translation = 2
505. mRNA_E_Sm50_degradation: mRNA_E_Sm50 [cell] => none [Compartment.outside]
   modifier: none [Compartment.outside]
   rate = P_mRNA_deg * mRNA_E_Sm50
   with P_mRNA_deg = 0.119
506. mRNA_E_Sm50_translation: none [Compartment.outside] => PROTEIN_E_Sm50 [cell]
   modifier: mRNA_E_Sm50 [cell] (raises the rate)
   rate = P_k_translation * mRNA_E_Sm50
   with P_k_translation = 2
507. mRNA_E_Snail_degradation: mRNA_E_Snail [cell] => none [Compartment.outside]
   modifier: none [Compartment.outside]
   rate = P_mRNA_deg * mRNA_E_Snail
   with P_mRNA_deg = 0.119
508. mRNA_E_Snail_translation: none [Compartment.outside] => PROTEIN_E_Snail [cell]
   modifier: mRNA_E_Snail [cell] (raises the rate)
   rate = P_k_translation * mRNA_E_Snail
   with P_k_translation = 2
509. mRNA_E_SoxB1_degradation: mRNA_E_SoxB1 [cell] => none [Compartment.outside]
   modifier: none [Compartment.outside]
   rate = P_mRNA_deg * mRNA_E_SoxB1
   with P_mRNA_deg = 0.119
510. mRNA_E_SoxB1_translation: none [Compartment.outside] => PROTEIN_E_SoxB1 [cell]
   modifier: mRNA_E_SoxB1 [cell] (raises the rate)
   rate = P_k_translation * mRNA_E_SoxB1
   with P_k_translation = 2
511. mRNA_E_SoxC_degradation: mRNA_E_SoxC [cell] => none [Compartment.outside]
   modifier: none [Compartment.outside]
   rate = P_mRNA_deg * mRNA_E_SoxC
   with P_mRNA_deg = 0.119
512. mRNA_E_SoxC_translation: none [Compartment.outside] => PROTEIN_E_SoxC [cell]
   modifier: mRNA_E_SoxC [cell] (raises the rate)
   rate = P_k_translation * mRNA_E_SoxC
   with P_k_translation = 2
513. mRNA_E_SuH_degradation: mRNA_E_SuH [cell] => none [Compartment.outside]
   modifier: none [Compartment.outside]
   rate = P_mRNA_deg * mRNA_E_SuH
   with P_mRNA_deg = 0.119
514. mRNA_E_SuH_translation: none [Compartment.outside] => PROTEIN_E_SuH [cell]
   modifier: mRNA_E_SuH [cell] (raises the rate)
   rate = P_k_translation * mRNA_E_SuH
   with P_k_translation = 2
515. mRNA_E_SuTx_degradation: mRNA_E_SuTx [cell] => none [Compartment.outside]
   modifier: none [Compartment.outside]
   rate = P_mRNA_deg * mRNA_E_SuTx
   with P_mRNA_deg = 0.119
516. mRNA_E_SuTx_translation: none [Compartment.outside] => PROTEIN_E_SuTx [cell]
   modifier: mRNA_E_SuTx [cell] (raises the rate)
   rate = P_k_translation * mRNA_E_SuTx
   with P_k_translation = 2
517. mRNA_E_TBr_degradation: mRNA_E_TBr [cell] => none [Compartment.outside]
   modifier: none [Compartment.outside]
   rate = P_mRNA_deg * mRNA_E_TBr
   with P_mRNA_deg = 0.119
518. mRNA_E_TBr_translation: none [Compartment.outside] => PROTEIN_E_TBr [cell]
   modifier: mRNA_E_TBr [cell] (raises the rate)
   rate = P_k_translation * mRNA_E_TBr
   with P_k_translation = 2
519. mRNA_E_Tel_degradation: mRNA_E_Tel [cell] => none [Compartment.outside]
   modifier: none [Compartment.outside]
   rate = P_mRNA_deg * mRNA_E_Tel
   with P_mRNA_deg = 0.119
520. mRNA_E_Tel_translation: none [Compartment.outside] => PROTEIN_E_Tel [cell]
   modifier: mRNA_E_Tel [cell] (raises the rate)
   rate = P_k_translation * mRNA_E_Tel
   with P_k_translation = 2
521. mRNA_E_Tgif_degradation: mRNA_E_Tgif [cell] => none [Compartment.outside]
   modifier: none [Compartment.outside]
   rate = P_mRNA_deg * mRNA_E_Tgif
   with P_mRNA_deg = 0.119
522. mRNA_E_Tgif_translation: none [Compartment.outside] => PROTEIN_E_Tgif [cell]
   modifier: mRNA_E_Tgif [cell] (raises the rate)
   rate = P_k_translation * mRNA_E_Tgif
   with P_k_translation = 2
523. mRNA_E_UMR_degradation: mRNA_E_UMR [cell] => none [Compartment.outside]
   modifier: none [Compartment.outside]
   rate = P_mRNA_deg * mRNA_E_UMR
   with P_mRNA_deg = 0.119
524. mRNA_E_UMR_translation: none [Compartment.outside] => PROTEIN_E_UMR [cell]
   modifier: mRNA_E_UMR [cell] (raises the rate)
   rate = P_k_translation * mRNA_E_UMR
   with P_k_translation = 2
525. mRNA_E_UVAOtx_degradation: mRNA_E_UVAOtx [cell] => none [Compartment.outside]
   modifier: none [Compartment.outside]
   rate = P_mRNA_deg * mRNA_E_UVAOtx
   with P_mRNA_deg = 0.119
526. mRNA_E_UVAOtx_translation: none [Compartment.outside] => PROTEIN_E_UVAOtx [cell]
   modifier: mRNA_E_UVAOtx [cell] (raises the rate)
   rate = P_k_translation * mRNA_E_UVAOtx
   with P_k_translation = 2
527. mRNA_E_UbiqSoxB1_degradation: mRNA_E_UbiqSoxB1 [cell] => none [Compartment.outside]
   modifier: none [Compartment.outside]
   rate = P_mRNA_deg * mRNA_E_UbiqSoxB1
   with P_mRNA_deg = 0.119
528. mRNA_E_UbiqSoxB1_translation: none [Compartment.outside] => PROTEIN_E_UbiqSoxB1 [cell]
   modifier: mRNA_E_UbiqSoxB1 [cell] (raises the rate)
   rate = P_k_translation * mRNA_E_UbiqSoxB1
   with P_k_translation = 2
529. mRNA_E_VEGFR_degradation: mRNA_E_VEGFR [cell] => none [Compartment.outside]
   modifier: none [Compartment.outside]
   rate = P_mRNA_deg * mRNA_E_VEGFR
   with P_mRNA_deg = 0.119
530. mRNA_E_VEGFR_translation: none [Compartment.outside] => PROTEIN_E_VEGFR [cell]
   modifier: mRNA_E_VEGFR [cell] (raises the rate)
   rate = P_k_translation * mRNA_E_VEGFR
   with P_k_translation = 2
531. mRNA_E_VEGF_degradation: mRNA_E_VEGF [cell] => none [Compartment.outside]
   modifier: none [Compartment.outside]
   rate = P_mRNA_deg * mRNA_E_VEGF
   with P_mRNA_deg = 0.119
532. mRNA_E_VEGF_translation: none [Compartment.outside] => PROTEIN_E_VEGF [cell]
   modifier: mRNA_E_VEGF [cell] (raises the rate)
   rate = P_k_translation * mRNA_E_VEGF
   with P_k_translation = 2
533. mRNA_E_Wnt8_degradation: mRNA_E_Wnt8 [cell] => none [Compartment.outside]
   modifier: none [Compartment.outside]
   rate = P_mRNA_deg * mRNA_E_Wnt8
   with P_mRNA_deg = 0.119
534. mRNA_E_Wnt8_translation: none [Compartment.outside] => PROTEIN_E_Wnt8 [cell]
   modifier: mRNA_E_Wnt8 [cell] (raises the rate)
   rate = P_k_translation * mRNA_E_Wnt8
   with P_k_translation = 2
535. mRNA_E_cB_degradation: mRNA_E_cB [cell] => none [Compartment.outside]
   modifier: none [Compartment.outside]
   rate = P_mRNA_deg * mRNA_E_cB
   with P_mRNA_deg = 0.119
536. mRNA_E_cB_translation: none [Compartment.outside] => PROTEIN_E_cB [cell]
   modifier: mRNA_E_cB [cell] (raises the rate)
   rate = P_k_translation * mRNA_E_cB
   with P_k_translation = 2
537. mRNA_E_z13_degradation: mRNA_E_z13 [cell] => none [Compartment.outside]
   modifier: none [Compartment.outside]
   rate = P_mRNA_deg * mRNA_E_z13
   with P_mRNA_deg = 0.119
538. mRNA_E_z13_translation: none [Compartment.outside] => PROTEIN_E_z13 [cell]
   modifier: mRNA_E_z13 [cell] (raises the rate)
   rate = P_k_translation * mRNA_E_z13
   with P_k_translation = 2
539. mRNA_M_Alx1_degradation: mRNA_M_Alx1 [cell] => none [Compartment.outside]
   modifier: none [Compartment.outside]
   rate = P_mRNA_deg * mRNA_M_Alx1
   with P_mRNA_deg = 0.119
540. mRNA_M_Alx1_translation: none [Compartment.outside] => PROTEIN_M_Alx1 [cell]
   modifier: mRNA_M_Alx1 [cell] (raises the rate)
   rate = P_k_translation * mRNA_M_Alx1
   with P_k_translation = 2
541. mRNA_M_Apobec_degradation: mRNA_M_Apobec [cell] => none [Compartment.outside]
   modifier: none [Compartment.outside]
   rate = P_mRNA_deg * mRNA_M_Apobec
   with P_mRNA_deg = 0.119

This is Kuhn2009_EndoMesodermNetwork (BioModels BIOMD0000000235).

Organism: Strongylocentrotus purpuratus
Publication: PMID 19698179
Annotated as: KEGG spu04310, KEGG spu04330, GO:0042663, GO:0060070, GO:0007219

This a model from the article:
Monte Carlo analysis of an ODE Model of the Sea Urchin Endomesoderm Network.
Kühn C, Wierling C, Kühn A, Klipp E, Panopoulou G, Lehrach H, Poustka AJ. BMC Syst Biol.2009 Aug 23;3:83. 19698179,
Abstract:
BACKGROUND: Gene Regulatory Networks (GRNs) control the differentiation, specification and function of cells at the genomic level. The levels of interactions within large GRNs are of enormous depth and complexity. Details about many GRNs are emerging, but in most cases it is unknown to what extent they control a given process, i.e. the grade of completeness is uncertain. This uncertainty stems from limited experimental data, which is the main bottleneck for creating detailed dynamical models of cellular processes. Parameter estimation for each node is often infeasible for very large GRNs. We propose a method, based on random parameter estimations through Monte-Carlo simulations to measure completeness grades of GRNs. RESULTS: We developed a heuristic to assess the completeness of large GRNs, using ODE simulations under different conditions and randomly sampled parameter sets to detect parameter-invariant effects of perturbations. To test this heuristic, we constructed the first ODE model of the whole sea urchin endomesoderm GRN, one of the best studied large GRNs. We find that nearly 48% of the parameter-invariant effects correspond with experimental data, which is 65% of the expected optimal agreement obtained from a submodel for which kinetic parameters were estimated and used for simulations. Randomized versions of the model reproduce only 23.5% of the experimental data. CONCLUSION: The method described in this paper enables an evaluation of network topologies of GRNs without requiring any parameter values. The benefit of this method is exemplified in the first mathematical analysis of the complete Endomesoderm Network Model. The predictions we provide deliver candidate nodes in the network that are likely to be erroneous or miss unknown connections, which may need additional experiments to improve the network topology. This mathematical model can serve as a scaffold for detailed and more realistic models. We propose that our method can be used to assess a completeness grade of any GRN. This could be especially useful for GRNs involved in human diseases, where often the amount of connectivity is unknown and/or many genes/interactions are missing.
The paper describes several models, Mi, i=1...n, where M0 correspond to the unperturbed model and all the others correspond to the perturbed model. This model is the unperturbed model. The model reproduces figure 5 of the reference publication. The figures were generated by running 1 simulation, whereas in the paper the plotted values are the means of 800 simulations using randomly samples parameter sets. Additional information from the Author: The parameter that were randomly samples are the transcription parameters c_Proteins... and k_Proteins. The parameter were sampled from a lognormal distribution with sigma = 1.5 and mu = 0.5 (part 8 of 10)